Organism: Homo sapiens

Receptors in cell-cell communication lists:
- LRP2 (Low-density lipoprotein receptor-related protein 2): listed by CellTalkDB, ConnectomeDB2025, LIANA consensus, LRdb, NicheNet v2, OmniPath ligrecextra; inferred from the human pair; PMID 18194670, 16713569, 11717447

Ligand: GC
Protein name: Vitamin D-binding protein